cystinyl aminopeptidase
EC 3.4.11.3
Class: Hydrolases > Acting on peptide bonds (peptidases) > Aminopeptidases
Also called: cystyl-aminopeptidase; oxytocinase; cystine aminopeptidase; L-cystine aminopeptidase; oxytocin peptidase; vasopresssinase

Reaction
* Release of an N-terminal amino acid, Cys!Xaa-, in which the half-cystine residue is involved in a disulfide loop, notably in oxytocin or vasopressin. Hydrolysis rates on a range of aminoacyl arylamides exceed that for the cystinyl derivative, however [4]

Comment
* A zinc-containing sialoglycoprotein in peptidase family M1 (membrane alanyl aminopeptidase family)

Orthologs
* cystinyl aminopeptidase (LNPEP, K01257): human LNPEP

History
* EC 3.4.11.3 created 1972

References
* Sjoholm I. Biochemical studies on oxytocin and oxytocinase. Acta Pharm Suec 4:81-96 (1967) PMID:6041057
* Sjoholm I and Yman L. Degradation of oxytocin, lysine-vasopressin, angiotensin II and angiotensin-II-amide by oxytocinase (cystine aminopeptidase). Acta Pharm Suec 4:65-76 (1967) PMID:4292447
* Yman L. Studies on human serum aminopeptidases. Some properties of oxytocinase, human serum aminopeptidase A and leucine aminopeptidase and their purification from retroplacental serum. Acta Pharm Suec 7:75-86 (1970) PMID:5421622
* Sakura H et al. Purification and properties of oxytocinase, a metalloenzyme. Biochem Int 2:173-179 (1981)
